Pathway figure: Melanin synthesis pathway
Paper: Photoprotection role of melanin in the human retinal pigment epithelium. Imaging techniques for retinal melanin . Marina Istrate, et al. Rom J Ophthalmol. 2020 Apr-Jun;64(2):100-104. PMC7339703, F1
